UME1 regulon
Saccharomyces cerevisiae S288C, Gene Ontology annotations (SGD)

Regulator gene: S000006060, Ume1p

Activated targets (2):
- CTT1 (S000003320), catalase T: target of positive regulation of transcription by RNA polymerase II, mutant phenotype, during or as part of cellular response to heat, PMID 20398213
- ALD3 (S000004779), aldehyde dehydrogenase (NAD(+)) ALD3: target of positive regulation of transcription by RNA polymerase II, mutant phenotype, during or as part of cellular response to heat, PMID 20398213
